# STING1-TBK1-TRAF3 complex

Organism: Homo sapiens
Source: CORUM
Cell line: HEK293T cells
Purification: anti bait coimmunoprecipitation
Reference: PMID 24622840

Viruses have evolved several strategies to evade the immune system of the host. SARS-CoV papain-like protease interacts with the components of the STING-TRAF3-TBK1 complex and disrupts complex formation leading to inhibition of type I interferon production. This explains how SARS-CoV virus can evade the antiviral activities of type-I-interferon signaling.

Subunits (3):
- STING1 (stimulator of interferon response cGAMP interactor 1): Stimulator of interferon genes protein
- TBK1 (TANK binding kinase 1): Serine/threonine-protein kinase TBK1
- TRAF3 (TNF receptor associated factor 3): TNF receptor-associated factor 3

Synonyms: STING-TRAF3-TBK1 complex; TBK1-TMEM173-TRAF3 complex
Functions: pattern recognition receptor signaling pathway; modulation by virus of host process; positive regulation of type I interferon production; RIG-I signaling pathway; innate immune response; defense response to virus
